Text mining of the figure suggests these Homo sapiens genes: AGPS, ETNK2, CHKA, GNPAT, PCYT2, AGPAT2, PC, SMPD4

Caption: The gene with the highest average intensity was selected as the representative of each pathway. The data are presented as relative mean levels ± SD (N = 95 in each group), where the levels in the normal tissues were set to 1. The statistical significance of the differences between measurements in the cancerous and normal tissues was assessed using a paired Student’s t-test with FDR adjustment as follows: ***P < 0.001; NS, not statistically significant. The abbreviations are defined in and .
Paper: Lipidomic Signatures and Associated Transcriptomic Profiles of Clear Cell Renal Cell Carcinoma. Kosuke Saito, et al. Sci Rep. 2016;6:28932. PMC4928052, F3
Pathway figure: Lipidomic Signatures and Associated Transcriptomic Profiles of Clear Cell Renal Cell Carcinoma.
